Cell cycle pathway in the target list of hsa-miR-181a-5p, based on TarBase 6.0.Notes: hsa-miR-181a-5p can regulate a number of important proteins that control the cell cycle
Hsa-microRNA-181a is a regulator of a number of cancer genes and a biomarker for endometrial carcinoma in patients: a bioinformatic and clinical study and the therapeutic implication. Shuming He, et al. Drug Des Devel Ther. 2015;9:1103-1175. PMC4342183, F3

Cell cycle pathway in the target list of hsa-miR-181a-5p, based on TarBase 6.0.Notes: hsa-miR-181a-5p can regulate a number of important proteins that control the cell cycle. Control of eukaryotic cell growth and division involves molecular circuits known as “checkpoints” that ensure proper timing of cellular events. Passage through a checkpoint from one cell cycle phase to the next needs a coordinated set of proteins that monitor cell growth and DNA integrity. Uncontrolled cell division or propagation of damaged DNA can contribute to genomic instability and tumorigenesis. The G1/S checkpoint controls progression of cells through the restriction point (R) into the DNA synthesis S phase. During G1, the tumor suppressor Rb binds and inhibits transcription factor E2F. Phosphorylation of Rb by CDKs in late G1 induces dissociation of Rb and permits E2F-mediated transcription of S phase-promoting genes. Responding to upstream signals, INK4 and Kip/Cip family inhibitors control CDK activity and prevent entry into S phase. DNA damage activates response pathways through ATM/ATR and Chk1/2 kinases to block CDK activity, leading to cell cycle arrest and DNA repair or cell death. The G2/M checkpoint prevents cells containing damaged DNA from entering mitosis. Activated CDK1/Cdc2 bound to cyclin B promotes entry into M phase. Wee1 and Myt1 kinases and Cdc25 phosphatase competitively regulate CDK1 activity; Wee1 and Myt1 inhibit CDK1 and prevent entry into M phase, while Cdc25 removes inhibitory phosphates. DNA damage activates multiple kinases that phosphorylate kinases Chk1/2 and tumor suppressor protein p53. Chk1/2 kinases stimulate Wee1 activity and inhibit Cdc25C, preventing entry into M phase. Phosphorylation of p53 promotes dissociation between p53 and MDM2 and allows binding of the transcription factor to DNA. In addition, the spindle checkpoint ensures proper chromatid attachment prior to progression from metaphase to anaphase. The SCF and APC/C protein complexes play prominent roles, with APC-Cdc20 initiating the entry into anaphase by promoting ubiquitin-mediated degradation of multiple substrates, including cyclin B and the regulatory protein securing. Targets of hsa-miR-181a-5p are marked with a red star.

Candidate Homo sapiens genes, from OCR of the figure and alias matching: SMC3, STAG1, STAG2, SMAD2, SMAD3, E2F4, GSK3B, SMAD4, MPST, MDM2, SKP2, BUB1, BUB3, CDC20, PCNA, CDC25A, CDK7, CDK6, CDK4, PLK1, CDK1, CDK2, APC, MYT1, CDH1, CDC7, DBF4, ORC2, ORC3
